Carmustine (part 1 of 2)
Homo sapiens, Comparative Toxicogenomics Database, MeSH D002330

Carmustine results in decreased expression of mRNA:
- ACTC1, ACTG2, ACTN1, ADAM15, ADAMTS4, ADCYAP1, ADRA1B, AKT2, ALAD, ALOX15B, AMH, APC2, APLNR, AQP8, ARPC2, ARTN, ASMTL, ATP1A3, ATP4B, ATP5F1D, ATP6V0C, ATXN2L, B4GALT5, BAIAP2, BAIAP3, BECN1, BICD1, BLK, BMP7, BRF1, CA6, CALB2, CD151, CD68, CD79A, CDK8, CDX4, CEACAM3, CEBPB, CHRM4, CHRNB3, CHRNG, CKM, COL9A1, COX6A2, CRABP1, CRAT, CRYBB1, CST5, CTF1, CYP19A1, DHX16, DNASE1L2, DTX2P1-UPK3BP1-PMS2P11, DVL1, EIF6, EPHX1, EZH2, FBN1, FKBP1A, FNTA, FOXJ1, FTH1, FTL, FYN, GABRA2, GABRA6, GAMT, GAST, GFAP, GHSR, GOLGA2, GP1BB, GPR25, GPR32, GPR37, GRB7, GRN, GTF2F1, H2AX, HADH, HAGH, HCFC1, HMGN2, HNF1A, HOXA4, ICAM5, IDS, IER3, IKBKG, INPPL1, INSIG1, INSL3, IRAG2, IRS1, ISLR, ITGA3, ITIH1, KCNH2, KIF5A, KRT17, KRT31, LAD1, LAMB3, LMX1B, LOXL1, LRCH4, MAD1L1, MAP4K2, MAPK10, MAT1A, MDK, MED1, MGAT3, MSR1, MUC2, MVD, MYBPH, MYD88, MYOD1, MYOG, NDUFC1, NKX2-2, NPAS1, NPBWR2, NRTN, OMP, PAEP, PAX8, PBX2, PCBD1, PCDHGC3, PCOLCE, PCYT1A, PFKFB2, PFKM, PFN1, POLR2E, PPM1G, PRL, PRM2, PTPN3, PZP, RAD23A, RAD51, RAD9A, RCN1, RGR, RIT2, SEPTIN5 (PMID 15980968)
- SFPQ, SGCA, SHMT2, SHOX, SLC30A3, SLCO1A2, SORBS2, SPEG, SPRR2B, SRP14, SRY, STAM, STX1B, STXBP2, TAC1, TCF21, TLE3, TMBIM6, TNFRSF11B, TRAF1, TSPAN4, TUBG1, UPF1, VGF, WIPF1, YWHAH, ZBTB17, ZYX (PMID 15980968)
- PRC1, SOCS1 (PMID 17374387)
- BCL2L1 (PMID 15332326)

Carmustine results in increased expression of mRNA:
- AVPR1A, BCL10, CCL2, CD80, CLTCL1, CNTNAP1, CTNNAL1, CYTH1, ECM2, EEF1G, EIF2B1, ESRRA, FNTA, GCM1, GDI1, GDI2, GNRHR, GOLGA4, GPR65, LAIR1, PIK3R3, RNASE4, SLC10A1, SLC16A2, SLC6A2, SMARCD1, SMPD2, SNAPC1, SNAPC3, SNCG, SNRPB2, ST6GAL1, ST8SIA1, STS, TMBIM6, TUBB, UGT8 (PMID 15980968)
- TREX1 (PMID 23578789)

Carmustine results in increased expression of protein:
- BAX, CASP3 (PMID 20920327)
- CDKN1A, TP53 (PMID 15735757)
- IGF1, PDGFB (PMID 15286697)
- ABCB1 (PMID 15239124)
- E2F1 (PMID 18632648)

Carmustine results in decreased expression of protein:
- BCL2, BCL2L1 (PMID 15332326)
- IGF1, ITGB1 (PMID 18443378)
- CCL2 (PMID 17522861)

Carmustine results in decreased activity of protein:
- SOD1, SOD2 (PMID 19856331)
- GSR (PMID 12632252)

Carmustine results in increased cleavage of protein:
- CASP3, PARP1 (PMID 24193513)

Carmustine affects the localization of protein:
- FANCD2 (PMID 17221219)
- H2AX (PMID 20472715)

Carmustine affects the activity of protein:
- CCL2 (PMID 17522861)

Carmustine results in increased ubiquitination of protein:
- FANCD2 (PMID 17221219)

Carmustine results in increased phosphorylation of protein:
- H2AX (PMID 20472715)

Carmustine results in increased alkylation of protein:
- MGMT (PMID 8823159)

Interactions in context:
- [MGMT protein co-treated with ABCB1 protein] results in decreased susceptibility to Carmustine (PMID 11792417)
- ABCC2 mRNA affects the susceptibility to Carmustine (PMID 16365179)
- ABCG5 mRNA affects the susceptibility to Carmustine (PMID 16365179)
- AGR3 mRNA affects the susceptibility to Carmustine (PMID 16365179)
- AGT protein mutant form results in decreased susceptibility to Carmustine (PMID 11034089)
- AGT protein results in decreased susceptibility to Carmustine (PMID 11034089)
- AKR1B1 mRNA affects the susceptibility to Carmustine (PMID 16365179)
- AKR1C1 mRNA affects the susceptibility to Carmustine (PMID 16365179)
- AKT1 protein affects the susceptibility to Carmustine (PMID 18430789)
- [Cyclophosphamide co-treated with Carmustine co-treated with Etoposide] results in decreased activity of ALAD protein (PMID 19162187)
- ALDH1A3 mRNA affects the susceptibility to Carmustine (PMID 16365179)
- ANK2 mRNA affects the susceptibility to Carmustine (PMID 16365179)
- ANKRD1 mRNA affects the susceptibility to Carmustine (PMID 16365179)
- AP1S2 mRNA affects the susceptibility to Carmustine (PMID 16365179)
- APC mRNA affects the susceptibility to Carmustine (PMID 16365179)
- APEX1 protein mutant form results in increased susceptibility to Carmustine (PMID 17259346, 19470598)
- APEX1 protein results in decreased susceptibility to Carmustine (PMID 12231548, 16243814)
- ARF1 mRNA affects the susceptibility to Carmustine (PMID 16365179)
- ARRDC2 mRNA affects the susceptibility to Carmustine (PMID 16365179)
- ATR protein affects the reaction [Carmustine results in increased phosphorylation of and results in increased activity of CHEK1 protein] (PMID 19261750)
- BCL2 protein affects the susceptibility to Carmustine (PMID 15332326, 18430789)
- [Fenretinide co-treated with Carmustine] results in decreased expression of BCL2 protein (PMID 16187019)
- BCL2L1 protein affects the susceptibility to Carmustine (PMID 15332326)
- [Fenretinide co-treated with Carmustine] results in decreased expression of BCL2L1 protein (PMID 16187019)
- BMP5 mRNA affects the susceptibility to Carmustine (PMID 16365179)
- CADM1 mRNA affects the susceptibility to Carmustine (PMID 16365179)
- [Carmustine co-treated with 4,4'-Diisothiocyanostilbene-2,2'-Disulfonic Acid] results in increased activity of CASP3 protein (PMID 18590702)
- Disulfiram promotes the reaction [Carmustine results in increased cleavage of CASP3 protein] (PMID 24193513)
- CCL2 mRNA affects the susceptibility to Carmustine (PMID 16365179)
- CCN4 mRNA affects the susceptibility to Carmustine (PMID 16365179)
- CCND1 mRNA affects the susceptibility to Carmustine (PMID 16365179)
- CD44 mRNA affects the susceptibility to Carmustine (PMID 16365179)
- CDH13 mRNA affects the susceptibility to Carmustine (PMID 16365179)
- [Carmustine co-treated with O(6)-benzylguanine] results in increased expression of CDKN1A protein (PMID 15735757)
- MDM4 protein promotes the reaction [Carmustine results in increased expression of CDKN1A protein] (PMID 20472715)
- CDKN1C mRNA affects the susceptibility to Carmustine (PMID 16365179)
- CDKN2A protein results in increased susceptibility to Carmustine (PMID 16786135)
- CHD2 mRNA affects the susceptibility to Carmustine (PMID 16365179)
- Caffeine inhibits the reaction [Carmustine results in increased phosphorylation of and results in increased activity of CHEK1 protein] (PMID 19261750)
- Carmustine results in increased phosphorylation of and results in increased activity of CHEK1 protein (PMID 19261750)
- O(6)-benzylguanine promotes the reaction [Carmustine results in increased phosphorylation of and results in increased activity of CHEK1 protein] (PMID 19261750)
- Wortmannin inhibits the reaction [Carmustine results in increased phosphorylation of and results in increased activity of CHEK1 protein] (PMID 19261750)
- [4,4'-Diisothiocyanostilbene-2,2'-Disulfonic Acid results in decreased activity of CLIC1 protein] which results in increased susceptibility to Carmustine (PMID 18590702)
- CLIC1 protein results in decreased susceptibility to Carmustine (PMID 18590702)
- COL1A1 mRNA affects the susceptibility to Carmustine (PMID 16365179)
- CSF2 mRNA affects the susceptibility to Carmustine (PMID 16365179)
- CSGALNACT1 mRNA affects the susceptibility to Carmustine (PMID 16365179)
- CSRP3 mRNA affects the susceptibility to Carmustine (PMID 16365179)
- CXCL1 mRNA affects the susceptibility to Carmustine (PMID 16365179)
- CXCL2 mRNA affects the susceptibility to Carmustine (PMID 16365179)
- CYP3A4 gene affects the susceptibility to [Carmustine co-treated with Cyclophosphamide co-treated with Cisplatin] (PMID 16087946)
- CYP3A5 gene affects the susceptibility to [Carmustine co-treated with Cyclophosphamide co-treated with Cisplatin] (PMID 16087946)
- DEF6 mRNA affects the susceptibility to Carmustine (PMID 16365179)
- DHRS3 mRNA affects the susceptibility to Carmustine (PMID 16365179)
- DHX37 mRNA affects the susceptibility to Carmustine (PMID 16365179)
- DKK1 protein results in increased susceptibility to Carmustine (PMID 20920327)
- DMRTC2 mRNA affects the susceptibility to Carmustine (PMID 16365179)
- DNA2 mRNA affects the susceptibility to Carmustine (PMID 16365179)
- DYRK1B mRNA affects the susceptibility to Carmustine (PMID 16365179)
- EDNRA mRNA affects the susceptibility to Carmustine (PMID 16365179)
- EIF4A2 mRNA affects the susceptibility to Carmustine (PMID 16365179)
- ELMO1 mRNA affects the susceptibility to Carmustine (PMID 16365179)
- ETV1 mRNA affects the susceptibility to Carmustine (PMID 16365179)
- EXTL1 mRNA affects the susceptibility to Carmustine (PMID 16365179)
- FANCC mRNA affects the susceptibility to Carmustine (PMID 16365179)
- FBXO32 mRNA affects the susceptibility to Carmustine (PMID 16365179)
- [MGMT protein mutant form co-treated with FECH protein] results in decreased susceptibility to [O(6)-benzylguanine co-treated with Carmustine] (PMID 12950064)
- FGF2 protein results in decreased susceptibility to Carmustine (PMID 20221717)
- FHL2 mRNA affects the susceptibility to Carmustine (PMID 16365179)
- FOXF2 mRNA affects the susceptibility to Carmustine (PMID 16365179)
- Carmustine inhibits the reaction [3-O-caffeoyl-1-methylquinic acid results in increased expression of FTH1 mRNA] (PMID 16631525)
- FTH1 results in decreased susceptibility to Carmustine (PMID 21385903)
- FUT8 mRNA affects the susceptibility to Carmustine (PMID 16365179)
- GABRA2 mRNA affects the susceptibility to Carmustine (PMID 16365179)
- GALNT15 mRNA affects the susceptibility to Carmustine (PMID 16365179)
- GARNL3 mRNA affects the susceptibility to Carmustine (PMID 16365179)
- GDNF protein results in decreased susceptibility to Carmustine (PMID 19138852)
- GFOD3P mRNA affects the susceptibility to Carmustine (PMID 16365179)
- GLRB mRNA affects the susceptibility to Carmustine (PMID 16365179)
- GOLGA8B mRNA affects the susceptibility to Carmustine (PMID 16365179)
- [Carmustine results in decreased activity of GSR protein] which results in increased susceptibility to Doxorubicin (PMID 16160061)
- [Carmustine results in decreased activity of GSR protein] which results in increased susceptibility to zinc chloride (PMID 12632252)
- Glutathione Disulfide inhibits the reaction [Carmustine results in decreased activity of GSR protein] (PMID 19668867)
- NADP affects the reaction [Carmustine results in decreased activity of GSR protein] (PMID 19668867)
- GSTM1 gene affects the susceptibility to Carmustine (PMID 16087946)
- GSTM1 gene affects the susceptibility to [Carmustine co-treated with Cyclophosphamide co-treated with Cisplatin] (PMID 16087946)
- GSTM1 protein results in decreased susceptibility to Carmustine (PMID 20067466)
- GSTM2 protein results in decreased nitrosation of Carmustine (PMID 11841793)
- GSTM3 protein affects the metabolism of Carmustine (PMID 15247628)
- GSTM3 protein results in decreased nitrosation of and results in decreased activity of Carmustine (PMID 8395980)
- GSTM3 protein results in decreased nitrosation of Carmustine (PMID 11841793)
- GSTP1 gene SNP results in increased susceptibility to [Carmustine co-treated with Doxorubicin co-treated with Cyclophosphamide co-treated with Melphalan] (PMID 12791655)
- GSTP1 protein results in decreased susceptibility to Carmustine (PMID 16899598)
- GSTT1 protein affects the susceptibility to Carmustine (PMID 16874663)
- GSTT1 protein results in decreased nitrosation of Carmustine (PMID 11841793)
- MDM4 protein promotes the reaction [Carmustine affects the localization of H2AX protein] (PMID 20472715)
- MDM4 protein promotes the reaction [Carmustine results in increased phosphorylation of H2AX protein] (PMID 20472715)
- HHAT mRNA affects the susceptibility to Carmustine (PMID 16365179)
- Carmustine inhibits the reaction [3-O-caffeoyl-1-methylquinic acid results in increased expression of HMOX1 mRNA] (PMID 16631525)
- IFIT1 mRNA affects the susceptibility to Carmustine (PMID 16365179)
- IGF2 mRNA affects the susceptibility to Carmustine (PMID 16365179)
- IL1R1 mRNA affects the susceptibility to Carmustine (PMID 16365179)
- IL6 mRNA affects the susceptibility to Carmustine (PMID 16365179)
- INHBA mRNA affects the susceptibility to Carmustine (PMID 16365179)
- IPO4 mRNA affects the susceptibility to Carmustine (PMID 16365179)
- 2-(2-amino-3-methoxyphenyl)-4H-1-benzopyran-4-one inhibits the reaction [ITGB3 protein results in increased susceptibility to Carmustine] (PMID 21332719)
- ITGB3 protein results in increased susceptibility to Carmustine (PMID 21332719)
- KCNAB2 mRNA affects the susceptibility to Carmustine (PMID 16365179)
- KRT8 mRNA affects the susceptibility to Carmustine (PMID 16365179)
- LBP mRNA affects the susceptibility to Carmustine (PMID 16365179)
- LCN2 protein results in increased susceptibility to Carmustine (PMID 19860839)
- LDLR protein affects the uptake of Carmustine analog (PMID 12107554)
- LIF mRNA results in increased susceptibility to Carmustine (PMID 16365179)
- LINS1 mRNA affects the susceptibility to Carmustine (PMID 16365179)
- LMAN1L mRNA affects the susceptibility to Carmustine (PMID 16365179)
- LMTK2 mRNA affects the susceptibility to Carmustine (PMID 16365179)
- MALAT1 mRNA affects the susceptibility to Carmustine (PMID 16365179)
- MASP1 mRNA affects the susceptibility to Carmustine (PMID 16365179)
- [Carmustine co-treated with MDM4 protein] results in increased expression of POLH protein (PMID 20472715)
- MDM4 protein promotes the reaction [Carmustine results in increased expression of TP53 protein] (PMID 20472715)
- MDM4 protein results in decreased susceptibility to Carmustine (PMID 20472715)
- MECOM mRNA affects the susceptibility to Carmustine (PMID 16365179)
- MEG3 mRNA affects the susceptibility to Carmustine (PMID 16365179)
- MGMT gene modified form affects the susceptibility to Carmustine (PMID 12684420)
- MGMT mRNA results in decreased susceptibility to Carmustine (PMID 16365179)
- MGMT mutant form results in increased susceptibility to Carmustine (PMID 26208482)
- MGMT promoter modified form affects the susceptibility to Carmustine (PMID 19637364)
- MGMT protein affects the susceptibility to Carmustine (PMID 12394182, 16033832, 18430789)
- MGMT protein mutant form results in decreased susceptibility to Carmustine (PMID 20450874)
- MGMT protein mutant form results in decreased susceptibility to [Carmustine co-treated with O(6)-benzylguanine] (PMID 11945064, 12479369, 14617757)
- MGMT protein mutant form results in decreased susceptibility to [O(6)-benzylguanine co-treated with Carmustine] (PMID 12036916, 14670122, 15319033)
- MGMT protein results in decreased susceptibility to Carmustine (PMID 12479369, 14742745, 15814657)
- MGMT protein results in decreased susceptibility to Carmustine analog (PMID 20654586)
- MGMT protein results in decreased susceptibility to [Carmustine co-treated with O(6)-benzylguanine] (PMID 19415780)
- MGMT protein results in decreased susceptibility to [O(6)-benzylguanine co-treated with Carmustine] (PMID 15319033)
- MGMT results in decreased susceptibility to Carmustine (PMID 9918549)
- [O(6)-benzyl-2'-deoxyguanosine results in decreased activity of MGMT protein] which results in increased susceptibility to Carmustine (PMID 14506174)
- [O(6)-benzylguanine co-treated with Carmustine] results in decreased activity of MGMT protein (PMID 16278409)
- O(6)-benzylguanine inhibits the reaction [MGMT protein mutant form results in decreased susceptibility to Carmustine] (PMID 20450874)
- [O(6)-benzylguanine results in decreased activity of MGMT protein] which results in increased susceptibility to Carmustine (PMID 14506174, 14707273)
- [O(6)-benzyl-N-acetylguanosine results in decreased activity of MGMT protein] which results in increased susceptibility to Carmustine (PMID 12394182)
- [Tamoxifen results in increased degradation of MGMT protein] which results in increased susceptibility to Carmustine (PMID 17597106)
